STM_v1_0: Threonine and Lysine Metabolism
Organism: Salmonella enterica subsp. enterica serovar Typhimurium str. LT2
18 reactions and 19 genes.

- L-Aspartate + ATP <=> 4-Phospho-L-aspartate + ADP in the cytosol. Aspartate kinase (EC 2.7.2.4), encoded by thrA or metL or lysC. Rhea 23779, 23777; KEGG R00480; MetaNetX MNXR96085.
- L-Aspartate 4-semialdehyde + NADP+ + Phosphate <=> 4-Phospho-L-aspartate + H+ + NADPH in the cytosol. Aspartate-semialdehyde dehydrogenase (EC 1.2.1.11), encoded by asd. Rhea 24285, 24284; KEGG R02291; MetaNetX MNXR96039.
- L-Allo-threonine + NADP+ <=> L-2-Amino-3-oxobutanoate + H+ + NADPH in the cytosol. L-allo-threonine dehydrogenase (EC 1.1.1.381), encoded by ydfG. Rhea 30057, 30058; KEGG R10851; MetaNetX MNXR96121.
- L-2-Amino-3-oxobutanoate + H+ => Aminoacetone + CO2 in the cytosol. L-2-amino-3-oxobutanoate decarboxylation (spontaneous) (EC 1.1.1.381), spontaneous (no gene). Rhea 25654, 25655; KEGG R03758; MetaNetX MNXR95851.
- L-Homoserine + NADP+ <=> L-Aspartate 4-semialdehyde + H+ + NADPH in the cytosol. Homoserine dehydrogenase (NADPH) (EC 1.1.1.3), encoded by metL or thrA. Rhea 15761, 15764; KEGG R01775; MetaNetX MNXR100734.
- L-Aspartate 4-semialdehyde + Pyruvate => 2,3-Dihydrodipicolinate + 2 H2O + H+ in the cytosol. Dihydrodipicolinate synthase, encoded by dapA. Rhea 14846, 14848; MetaNetX MNXR125801.
- 2,3-Dihydrodipicolinate + H+ + NADPH => NADP+ + 2,3,4,5-Tetrahydrodipicolinate in the cytosol. Dihydrodipicolinate reductase (NADPH) (EC 1.3.1.26), encoded by dapB. MetaNetX MNXR134418.
- H2O + Succinyl-CoA + 2,3,4,5-Tetrahydrodipicolinate => CoA + N-Succinyl-2-L-amino-6-oxoheptanedioate in the cytosol. Tetrahydrodipicolinate succinylase (EC 2.3.1.117), encoded by dapD. Rhea 17325, 17327; KEGG R04365; MetaNetX MNXR104806.
- 2-Oxoglutarate + N-Succinyl-LL-2,6-diaminoheptanedioate <=> L-Glutamate + N-Succinyl-2-L-amino-6-oxoheptanedioate in the cytosol. Succinyldiaminopimelate transaminase (EC 2.6.1.17), encoded by argD. Rhea 11960, 11961; KEGG R04475; MetaNetX MNXR104301.
- ATP + L-Homoserine => ADP + H+ + O-Phospho-L-homoserine in the cytosol. Homoserine kinase (EC 2.7.1.39), encoded by thrB. Rhea 13985, 13987; KEGG R01771; MetaNetX MNXR100737.
- H2O + O-Phospho-L-homoserine => Phosphate + L-Threonine in the cytosol. Threonine synthase (EC 4.2.3.1), encoded by thrC. Rhea 10842, 10841; KEGG R01466; MetaNetX MNXR104846.
- L-Threonine => Acetaldehyde + Glycine in the cytosol. Threonine aldolase (EC 4.1.2.5, 4.1.2.48), encoded by glyA or ltaA. Rhea 19625, 19626; KEGG R00751; MetaNetX MNXR104833.
- H2O + L-Threonine O-3-phosphate => Phosphate + L-Threonine in the periplasm. Phospho-L-threonine phosphatase (periplasmic) (EC 3.1.3), encoded by aphA. Rhea 30582, 30580; MetaNetX MNXR103332.
- H2O + N-Succinyl-LL-2,6-diaminoheptanedioate => LL-2,6-Diaminoheptanedioate + Succinate in the cytosol. Succinyl-diaminopimelate desuccinylase (EC 3.5.1.18), encoded by dapE. Rhea 22611, 22608; KEGG R02734; MetaNetX MNXR104300.
- LL-2,6-Diaminoheptanedioate <=> Meso-2,6-Diaminoheptanedioate in the cytosol. Diaminopimelate epimerase (EC 5.1.1.7), encoded by dapF. Rhea 15396, 15395; KEGG R02735; MetaNetX MNXR97143.
- Meso-2,6-Diaminoheptanedioate + H+ => CO2 + L-Lysine in the cytosol. Diaminopimelate decarboxylase (EC 4.1.1.20), encoded by lysA. Rhea 15101, 15104; KEGG R00451; MetaNetX MNXR97141.
- H+ + L-Lysine => 1,5-Diaminopentane + CO2 in the cytosol. Lysine decarboxylase (EC 4.1.1.18), encoded by ldcC or cadA. Rhea 22353, 22354; KEGG R00462; MetaNetX MNXR101256.
- L-Allo-threonine => Acetaldehyde + Glycine in the cytosol. L-allo-Threonine Aldolase, encoded by glyA or ltaA.